# FMN regulon

Organism: Klebsiella pneumoniae subsp. pneumoniae MGH 78578
Source: RegPrecise 3
Regulator type: RNA regulatory element
Size: 1 genes in 1 operons
Method: comparative genomics reconstruction; positions are relative to the first gene's start codon

Regulated operons:
Operon ribB
  Element: CGGCACAGTCGGGCC... at -107 (score 121.3)
  ribB (KPN_03454): 3,4-dihydroxy-2-butanone 4-phosphate synthase

Biological process: Riboflavin biosynthesis
Effector: Flavin mononucleotide
Regulator family: RF00050
Regulog: FMN - Enterobacteriales
